NIPAL2 (Homo sapiens): relations recorded in Comparative Toxicogenomics Database
Pathway Commons computed the links between genes from records about chemicals. Many just mean that two genes share a chemical or a treatment in the cited papers.

NIPAL2 has its expression controlled by NOG [PMID 27188386].
NIPAL2 is affected by 17beta-estradiol [PMID 22574217]; 2,3,7,8-tetrachlorodibenzodioxine [PMID 20959002, 21215274, 21296121, 33387578]; Lactic Acid [PMID 30851411]; N(alpha)-methyl-L-tryptophan [PMID 31054353]; aristolochic acid A [PMID 33212167]; belinostat [PMID 27188386]; benzo[a]pyrene [PMID 27901495]; benzo[a]pyrene diol epoxide I [PMID 20382639]; bisphenol A [PMID 31715268]; calcitriol [PMID 16002434]; cisplatin [PMID 27392435]; dorsomorphin [PMID 27188386]; doxorubicin [PMID 29803840]; mercury dibromide [PMID 26272509, 27188386]; panobinostat [PMID 26272509, 27188386]; paracetamol [PMID 21420995, 33387578]; phenylmercury acetate [PMID 26272509, 27188386]; silicon dioxide [PMID 25351596]; sodium arsenite [PMID 34032870, 37682722]; trichostatin A [PMID 24935251]; valproic acid [PMID 28001369, 29154799].